Possible Homo sapiens genes, matched automatically to the figure's text: ATR, ATM, KRAS, ARAF, RAF1, BAX, MDM2, AIFM1, AMOT, CTNNB1, WBP2, RASSF8, RUNX2, PML, CDK1, BCL2, SMAD7, EGR1

Caption: The cross-talk of mammalian Hippo signalling with the MAPK, PI3K and intrinsic and extrinsic apoptotic pathways. The scheme represents the MST/Hippo signalling network that regulates the pro-apoptotic signals mediated by the core proteins of the pathway. The proliferative signals are represented in orange, meanwhile the pro-apoptotic signals are represented in blue. The black box illustrates the described interactors binding to YAP.
Paper: The MST/Hippo Pathway and Cell Death: A Non-Canonical Affair. Emma Fallahi, et al. Genes (Basel). 2016 Jun;7(6):28. PMC4929427, F2
Pathway figure: Cross-talk of mammalian Hippo signalling with the MAPK, PI3K and intrinsic and extrinsic apoptotic pathways
